Il6ra: innate immunity interactions
Curated in InnateDB. Organism: Mus musculus.

Complex of 3 interactors (physical association; Il6 dna). surface plasmon resonance, PMID 21057510
Il6ra interacts with Irf8 (physical association; Il6ra dna). chromatin immunoprecipitation array, macrophage, ascites, PMID 21731497
Il6ra interacts with Stat3 (physical association; Il6ra dna). chromatin immunoprecipitation array, T-helper 17 cell, spleen, PMID 20493732